Organism: Homo sapiens

Complexes listed under this subunit:
[this subunit] x2, GAS6 x2 [PDB; PDB:4ra0, PDB:2c5d, PDB:5vxz]
[this subunit] homodimer complex: [this subunit] x4 [CORUM, PDB; PMID 12470648; PDB:5u6b]

Subunit: AXL